Pathway: L-serine biosynthesis
Organism: Streptococcus agalactiae serotype III (strain NEM316)

Class: Amino-acid biosynthesis

Sub-pathway: L-serine from 3-phospho-D-glycerate
Step 2 of 3: Phosphoserine aminotransferase, gene serC (gbs1621), UniProt Q8E3Y3, EC 2.6.1.52
  O-phospho-L-serine + 2-oxoglutarate = 3-phosphooxypyruvate + L-glutamate [RHEA:14329]
  4-(phosphooxy)-L-threonine + 2-oxoglutarate = (R)-3-hydroxy-2-oxo-4-phosphooxybutanoate + L-glutamate [RHEA:16573]
  Cofactors: pyridoxal 5'-phosphate
  Location: Cytoplasm
  Function: Catalyzes the reversible conversion of 3-phosphohydroxypyruvate to phosphoserine and of 3-hydroxy-2-oxo-4-phosphonooxybutanoate to phosphohydroxythreonine.
  Evidence for the pathway: by sequence model
